triticonazole
Rattus norvegicus, Comparative Toxicogenomics Database, MeSH C412303

Triticonazole results in decreased expression of mRNA:
- Actb, Actr3, Adcy4, Adpgk, Aff3, Agr2, Ahsa2, Alyref, Arid4b, Bbs10, Bhlhe40, Birc6, Bmpr2, Brd2, Cacnb3, Cc2d1a, Ccn1, Chd8, Chic2, Cilp, Col8a1, Cpsf7, Cwc25, Cwf19l1, Dcaf6, Dexi, Dnajb12, Elk3, Ewsr1, Fam3d, Fcrla, Fitm2, Fnbp4, Foxp1, Ggact, Golga4, Id4, Igdcc3, Jund, Kcnd2, Kdm2a, Kif5c, Klhl5, Kmt5c, Lgals4, Lmbr1, Lmbr1l, Map3k12, Marcks, Mau2, Me2, Med1, Naa50, Nacad, Ncor2, Nedd9, Nfe2l1, Nfia, Nfxl1, Nudt3, Pagr1, Palm2akap2, Pdcd11, Pkdcc, Prkag2, Prpf31, Prss35, Ptpn1, Ptprf, Pyy, Qrich1, Rasgrp3, Rbfox2, Rbpj, Rnf4, Rps19bp1, Rraga, Sars2, Sec22b, Sema6a, Senp3, Setd5, Sgo2, Slc7a5, Sox9, Srek1, Taok2, Tbc1d14, Tenm3, Tmcc2, Tmem26, Tnks, Tnrc6a, Trpm7, Twist1, Txlna, Uck1, Usp42, Vwa1, Wdr37, Wdr5, Zbp1, Zfp653, Zfp709l1, Zfp865, Zfx (PMID 36084822)
- Mmp14 (PMID 33032228)

Triticonazole results in increased expression of mRNA:
- Acsl1, Acta1, Actn3, Agt, Ak1, Akap17a, Ampd1, Baz2a, Bcar1, C1qtnf7, Ca3, Cdk8, Chrna1, Cidec, Ckmt2, Cnmd, Col11a2, Col9a1, Cox8b, Cpne3, Dpysl2, Dusp13b, Elovl4, Extl2, Fam168a, Fgfbp1, Gcc2, Gpd1, Gpnmb, Grpel2, Hs3st6, Igsf1, Igsf8, Il1f10, Jsrp1, Laptm5, Ldb3, Lpar4, Lpl, Lyz2, Macrod1, Mgst1, Mrap, Myh8, Myl1, Myl11, Myl2, Myl3, Myom1, Myoz1, Myoz2, Nccrp1, Ncs1, Nnmt, Pabir2, Pdp2, Pgam2, Pheta2, Plac8, Ppm1a, Ppp1r27, Ppp1r3c, Rbfox1, Rdh12, Retn, Rrm2, Rxrg, Sfnl1, Slc5a11, Snorc, Tceal7, Thrsp, Cdc50b, Tnnc1, Tnni2, Tnnt3, Tpm3, Trdn, Vsir, Wasf2, Zfp641 (PMID 36084822)
- Ass1, Cyp11b1, Fabp12, Serpinb13, Tmem255b (PMID 33032228)
